6-cyano-4-(N-ethylsulfonyl-N-methylamino)-3-hydroxy-2,2-dimethylchromane
organism not stated, Comparative Toxicogenomics Database, MeSH C103474

Interactions in context:
- 6-cyano-4-(N-ethylsulfonyl-N-methylamino)-3-hydroxy-2,2-dimethylchromane results in decreased activity of [KCNQ1 protein binds to KCNE3 protein] (PMID 16055675)
